Betazole hydrochloride (JAN)
KEGG drug D01187
Also called: Histalog (TN)

## Properties
  Formula: C5H9N3. 2HCl
  Exact mass: 183.0330
  Mol weight: 184.06

## Efficacy
  Diagnostic (gastric function), Gastric stimulant, H2 receptor agonist

## Targets
  HRH2

## Pathways of the targets
  Neuroactive ligand-receptor interaction (hsa04080)
  Gastric acid secretion (hsa04971)

## Classification
  Anatomical Therapeutic Chemical (ATC) classification > V VARIOUS > V04 DIAGNOSTIC AGENTS > V04C OTHER DIAGNOSTIC AGENTS > V04CG Tests for gastric secretion > V04CG02 Betazole
  Target-based classification of drugs > G Protein-coupled receptors > Rhodopsin family > Histamine > HRH2

## Comment
  ATC code: V04CG02

## Cross-references
  CAS: 138-92-1
  PubChem: 7848250
  ChEBI: 31280
  LigandBox: D01187
  NIKKAJI: J245.093C
